Ortholog: forkhead box protein P1
KEGG ortholog K23582
Symbol: FOXP1

[Pathways]
- MicroRNAs in cancer (map05206)

[Diseases]
- Intellectual developmental disorder with autism and speech delay (H02371)

[Functional classification]
- KEGG Orthology (KO) > Brite Hierarchies > Protein families: genetic information processing > Transcription factors
- Transcription factors > Eukaryotic type > Helix-turn-helix > Fork head/winged helix other regulators

[Genes in model organisms]
- Homo sapiens (human): FOXP1
- Mus musculus (house mouse): Foxp1
- Rattus norvegicus (rat): Foxp1
- Danio rerio (zebrafish): foxp1a, foxp1b

[References]
- Banham AH et al. The FOXP1 winged helix transcription factor is a novel candidate tumor suppressor gene on chromosome 3p. Cancer Res 61:8820-9 (2001) PMID:11751404
